MNXR186616: reaction in the MetaNetX namespace

Reaction: D-tyrosine (MNXM5704) + TYR-tRNAs (MNXM722333) = a D-tyrosyl-[tRNATyr] (MNXM743859) + H2O (WATER)
Not balanced or not checked.
Compounds:
- D-tyrosine (MNXM5704; chebi:58570), C9H11NO3, charge 0, SMILES [NH3+][C@H](CC1=CC=C(O)C=C1)C(=O)[O-]
- TYR-tRNAs (MNXM722333; seedM:cpd28243), C28H34N11O21P3*, charge -3, SMILES [*]OP(=O)([O-])OC[C@H]1O[C@@H](N2C=CC(N)=NC2=O)[C@H](O)[C@@H]1OP(=O)([O-])OC[C@H]1O[C@@H](N2C=CC(N)=NC2=O)[C@H](O)[C@@H]1OP(=O)([O-])OC[C@H]1O[C@@H](N2C=NC3=C(N)N=CN=C32)[C@H](O)[C@@H]1O
- a D-tyrosyl-[tRNATyr] (MNXM743859; metacycM:D-tyrosyl-tRNA-Tyr), C37H44N12O23P3*, charge -2, SMILES [*]OP(=O)([O-])OC[C@H]1O[C@@H](N2C=CC(N)=NC2=O)[C@H](O)[C@@H]1OP(=O)([O-])OC[C@H]1O[C@@H](N2C=CC(N)=NC2=O)[C@H](O)[C@@H]1OP(=O)([O-])OC[C@H]1O[C@@H](N2C=NC3=C(N)N=CN=C32)[C@H](OC(=O)[C@H]([NH3+])CC2=CC=C(O)C=C2)[C@@H]1O
- H2O (WATER; mnx:WATER), H2O, charge 0, SMILES [H]O[H]

The same reaction in each source database:
- ModelSEED rxn45976: H2O + D-tyrosyl-tRNA-Tyr = H+ + D-Tyrosine + TYR-tRNAs
